Organism: Mycobacterium marinum (strain ATCC BAA-535 / M)

Member: GTP 3',8-cyclase, gene moaA (MMAR_4663), UniProt B2HFA4, EC 4.1.99.22
  GTP + AH2 + S-adenosyl-L-methionine = (8S)-3',8-cyclo-7,8-dihydroguanosine 5'-triphosphate + 5'-deoxyadenosine + L-methionine + A + H(+) [RHEA:49576]
  Cofactors: [4Fe-4S] cluster
  Evidence for the pathway: by sequence model

Pathway: molybdopterin biosynthesis (cofactor biosynthesis) in Mycobacterium marinum (strain ATCC BAA-535 / M).
